Inhibition of phenytoin metabolism by CYP2C19 inhibitors and the resulting hepatotoxicity
Exploring the roles of cytochrome P450 enzymes and their inhibitors in cancers and non-neoplastic human diseases. Hyein Lee, et al. Arch Pharm Res. 2025 Nov 18;48(11-12). PMC12680693, F3

Inhibition of phenytoin metabolism by CYP2C19 inhibitors and the resulting hepatotoxicity. Phenytoin is metabolized in the liver by CYP2C19 into the major metabolite 5-(4-hydroxyphenyl)-5-phenylhydantoin. Several antiepileptic agents, such as oxcarbazepine, carbamazepine, topiramate, ticlopidine, and felbamate, inhibit this pathway (Flaten et al. 2016; Prentice et al. 2022; Malavé et al. 2025). Co-administration of these CYP2C19 inhibitors with phenytoin reduces its metabolism, leading to metabolite formation. This alteration in phenytoin pharmacokinetics increases plasma drug concentrations and elevates the risk of phenytoin-induced hepatotoxicity
